Organism: Homo sapiens
Modification: phosphorylation

Substrates and sites (the sources may list a subunit or partner of the modifying enzyme):
- CASP6: Ser257 [HPRD, KEA, PhosphoNetworks, PhosphoSite, REACH, RLIMS-P, SIGNOR, Sparser, dbPTM, phosphoELM; PMID 15273717, 22483120, 24974292, 25343534, 27889207, 33986861]
- CDKN1A: Ser146 [PhosphoSite, REACH, Sparser; PMID 25329316]
- LATS1: Ser464 [HPRD, PhosphoSite, REACH, RLIMS-P, SIGNOR, Sparser, dbPTM, phosphoELM; PMID 19927127, 18669648, 18691976, 19369195, 19413330, 19690332]
- MAPT: Ser262 [PhosphoSite]; Ser356 [PhosphoSite]; Ser673 [REACH, SIGNOR, Sparser; PMID 27720485, 28711868, 30327473, 32701572]
- PPP1R12A: Ser445 [HPRD, PhosphoSite, REACH, RLIMS-P, SIGNOR, Sparser, dbPTM, phosphoELM; PMID 20354225, 24171924, 29106388, 30446640, 18088087, 18669648, 19367720, 19413330, 19690332]; Ser472 [PhosphoSite, SIGNOR, dbPTM; PMID 20354225]; Ser910 [HPRD, PhosphoSite, SIGNOR, dbPTM, phosphoELM; PMID 20354225, 18088087, 19690332]
- TP53: Ser15 [HPRD, PhosphoSite, SIGNOR, phosphoELM; PMID 21317932]; Ser392 [HPRD, PhosphoSite, SIGNOR, phosphoELM; PMID 21317932]

Enzyme: NUAK1
Protein name: NUAK family SNF1-like kinase 1